Virginiamycin biosynthetic gene cluster (DoBISCUIT) (part 3 of 3)

Organism: Streptomyces virginiae; strain MAFF 10-06014

- barZ (Virg_00280, AB035547 95484-94867, -): putative TetR family transcriptional regulator. 4.1 transcriptional regulator
  note: BarB homolog
  PMID 10792718: Identification of an AfsA homologue (BarX) from Streptomyces virginiae as a pleiotropic regulator controlling autoregulator biosynthesis, virginiamycin biosynthesis and virginiamycin M1 resistance. (Mol Microbiol. , 2000) PMID 14647980: Identification by gene deletion analysis of barB as a negative regulator controlling an early process of virginiamycin biosynthesis in Streptomyces virginiae. (Arch Microbiol. , 2004) Curator's comment: [PMID:10792718] barXの機能解析論文。 barX欠損株における転写制御の変化を見ている。 barZ,orf2,varM,orf4,orf5は、barA,barBのregulator proteinによって制御される。 [PMID:14647980(2004)] barBの機能解析論文。 barB欠損株作製、BarBはdirectly or indirectlyにbarZ, vmsR, and orf5の転写をnegative制御する。 barB破壊株におけるvriginiamycin Mとvriginiamycin Sの生産の変化をみているfig.あり。 続報(和文)にて、抑制性制御遺伝子barB,barZ破壊株におけるvriginiamycin Mとvriginiamycin Sの生産の変化をみている。 BarBはvirginiamycin 生産の初期過程を,またBarZは後期過程を抑制していることが判明し,特にbarZ遺伝子の破壊によりvirginiamycinの生産量を顕著に増加させることが可能となった(unpublished)との記述あり。 Family/Domain FD IPR001647 Curator's comment: [IPR001647] Transcription regulator, TetR-like, DNA-binding, bacterial/archaeal (Domain)
- vmsR (Virg_00290, AB035547 96333-95518, -): transcriptional regulator. SARP family; 4.1 transcriptional regulator
  note: homolog of DnrI, RedD, ActII-orf2; probable pathway-specific regulator for virginiamycin biosynthesis
  PMID 11029453: Identification by gene deletion analysis of a regulator, VmsR, that controls virginiamycin biosynthesis in Streptomyces virginiae. (J Bacteriol. , 2000) PMID 19332826: Hierarchical control of virginiamycin production in Streptomyces virginiae by three pathway-specific regulators: VmsS, VmsT and VmsR. (Microbiology. , 2009) Curator's comment: [PMID:11029453] vmsR同定の報告。 orf2=>vmsRへ名前変更している。 配列の相同性、保存配列からVmsRはStreptomyces antibiotic regulatory protein (SARP) familyに属し、transcriptional activatorとして機能するDNA-binding proteinであるとしている。 in vivoにおいて、VmsRはvirginiamycin M1,virginiamycin Sの生産をpositive制御する。 VmsRの転写がvirginiae butanolide-BarAにより直接制御されるのかまたは、BarBのような他の制御因子を経由した間接的な制御なのかは不明。 [PMID:19332826] vms genesの転写解析報告。 vmsR欠損株作製。 欠損株における転写解析は、vmsRがvmsS, vmsTをupregulateすることを示した。 vmsS欠損株の解析からは、virginiamycin S structural genes(visB,C,D)の転写量が明らかに減少したことから、これら遺伝子はvmsSを経由したvmsRにより制御をうけていると考察。 また、vmsS,vmsTに非依存でvmsRはvirginiamycin M,virginiamycin S生合成遺伝子の発現に関与する。よって、virginiamycin生合成の生合成遺伝子クラスターの発現は、vmsS,T,Rのthree pathway-specific regulatorsにより階層的に制御されている。
- varM (Virg_00300, AB035547 96781-98388, +): putative ABC transporter ATP-binding protein. 4.3 transport
  note: probable ABC transporter for virginiamycin
  PMID 14647980: Identification by gene deletion analysis of barB as a negative regulator controlling an early process of virginiamycin biosynthesis in Streptomyces virginiae. (Arch Microbiol. , 2004) Curator's comment: [PMID:14647980] barBの機能解析報告 barB欠損株作製し、virginiae butanolide(VB)-BarA signaling cascadeに関与する遺伝子(barA,barZ,vmsR, varM,orf5)の発現の変化を見ている。 varMの発現には、barAとbarBの関与が示唆されたが、根底にあるメカニズムははっきりしない。 [PMID: entryなし] Characterization of varM Encoding Type II ABC Transporter in Streptomyces virginiae, a Virginiamycin M1 Producer. Actinomycetologica 24:51-7. 2010. VarMは10kbpにわたるregulator islandに存在するORFで、ABC transporterと相同性を示すのはこのORFのみ。 系統分類から、VarMはType II ABC Transporterに属し、さらにLmrC(lincomycin resistance)のように自身の生産物virginamycin M1からの防御のための耐性に関与していると推定された。 VarMはVB-virginiamycin regulonの一員。 Family/Domain FD IPR003439 Curator's comment: [IPR003439] ABC transporter-like (Domain)
- barS1 (Virg_00310, AB035548 98512-99285, +): gamma-butyrolactone biosynthesis enzyme 6-dehydro-virginiae butanolide A reductase. 4.6 biosynthesis of butyrolactone
  note: ketoacyl ACP/CoA reductase homolog
  PMID 10792718: Identification of an AfsA homologue (BarX) from Streptomyces virginiae as a pleiotropic regulator controlling autoregulator biosynthesis, virginiamycin biosynthesis and virginiamycin M1 resistance. (Mol Microbiol. , 2000) PMID 12193632: barS1, a gene for biosynthesis of a gamma-butyrolactone autoregulator, a microbial signaling molecule eliciting antibiotic production in Streptomyces species. (J Bacteriol. , 2002) Curator's comment: [PMID:10792718] barXの機能解析論文。 orf4はactinorhodin polyketide chainのassembleにおいてbeta-keto groupを還元するbeta-ketoacyl--ACP reductase と弱い相同性を示す。活性残基やNAD+ binding siteはこのORFでも保存している。 [PMID:12193632(2002)] barS1の機能解析の報告 本論文にてORF名を orf4->barS1 変更している。 recombinant酵素精製し、(±)-6-dehydro-VB-Aに対しての酵素活性を見ている。また、barS1欠損株は、virginiae butanolide(VB),virginiamycin生産能が欠けていた。VBの外因的添加によりvirginiamycin生産能が回復したことから、virginiamycinの生産にVBの生産が影響すると推測した。 酵素学的解析からBarS1は、VB biosynthesisの最終ステップ6-dehydro-VB-A->VB-Aへの変換に関与する唯一の6-dehydro-VB-A reductaseであると示した。
- barS2 (Virg_00320, AB035548 100271-99291, -): putative gamma-butyrolactone biosynthesis enzyme. 4.6 biosynthesis of butyrolactone
  note: dNDP-glucose dehydratase homolog
  PMID 18034227: Identification by gene deletion analysis of barS2, a gene involved in the biosynthesis of gamma-butyrolactone autoregulator in Streptomyces virginiae. (Arch Microbiol. , 2008) Curator's comment: barS2の機能解析報告。 本論文にてORF名をorf5からbarS2へ変更している。 BarS2はNAD-dependent epimerase/dehydratase familyに属すると予測。 barS2欠損株の解析から、virginiae butanolideの生合成に関与することを示した。 BarS2はdehydration stepを触媒するNAD-dependent dehydrataseとして機能するかもしれないと考察している。 Family/Domain FD IPR001509 Curator's comment: [IPR001509] NAD-dependent epimerase/dehydratase (Domain)
- barX (Virg_00330, AB001608 101243-100359, -): gamma-butyrolactone biosynthesis enzyme regulatory protein. 4.6 biosynthesis of butyrolactone
  PMID 10792718: Identification of an AfsA homologue (BarX) from Streptomyces virginiae as a pleiotropic regulator controlling autoregulator biosynthesis, virginiamycin biosynthesis and virginiamycin M1 resistance. (Mol Microbiol. , 2000) PMID 19778967: Null mutation analysis of an afsA-family gene, barX, that is involved in biosynthesis of the {gamma}-butyrolactone autoregulator in Streptomyces virginiae. (Microbiology. , 2010) Curator's comment: [PMID:10792718] barX deletion mutant作製し、クローニング、機能解析している論文。 BarX 欠損株は、Virginamycin Mに対してWTよりsensitiveになった。生育や形態的には影響なかったが、Virginamycin M1とVirginamycin Sの生産量は減少した。 また、barZ,orf2,varM,orf5の発現は抑制され、barB,varSの発現は抑制解除された。 BarXはBarAのco-repressorとして機能している可能性が示唆され、protein-proteinの相互作用を通じてBarAのDNA-binding活性を行っていると考察。 [PMID:19778967] barXが属するafsA-family gene機能同定論文。 barXはVB生産のためのregulatory pathwayに関与する。 barX null mutant作製により、BarXはvirginiamycin生産を誘発するために必須であるVBの生合成にpositive roleを行うと推測。 AfsAはBarXの機能を相補できたことから、BarXはS.virginiaeのvirginiae butanolide生合成で働く触媒酵素であることが示唆された。
- barA (Virg_00340, D32251 101940-102638, +): putative TetR family transcriptional regulator putative virginiae butanolide receptor. virginiae butanolide; 4.1 transcriptional regulator
  PMID 9371444: Butyrolactone autoregulator receptor protein (BarA) as a transcriptional regulator in Streptomyces virginiae. (J Bacteriol. , 1997) PMID 20516594: Crystallization and preliminary crystallographic studies of the butyrolactone autoregulator receptor protein (BarA) from Streptomyces virginiae. (Acta Crystallogr Sect F Struct Biol Cryst Commun. , 2010) Curator's comment: [PMID:9371444] barAのクローニングと機能解析論文。 barA mutantを作製し、in vivo,in vitroで発現解析など見ている。 BarAはvirginiamycin生合成の初段階で働くprimary transcriptional regulatorであることを示した。 autoregulatorであるvirginiae butanolide(VB)が生産されると、VBはBarAに結合しそのDNA結合能を失わせるため、BarAタンパク質は標的遺伝子プロモーター部位より解離し標的遺伝子の転写が開始され、最終的にvirginiamycin生産へとつながる。 S. virginiaeにおいて,autoregulator receptorであるBarAは,負の制御因子として機能していることが明らかとなった [PMID:20516594] barAの結晶構造解析論文。
- barB (Virg_00350, AB001609 103614-104264, +): putative TetR family transcriptional regulator. 4.1 transcriptional regulator
  PMID 14647980: Identification by gene deletion analysis of barB as a negative regulator controlling an early process of virginiamycin biosynthesis in Streptomyces virginiae. (Arch Microbiol. , 2004) Curator's comment: barB機能解析の報告 barB欠損株作製し、機能同定、virginiae butanolide-BarA signaling cascadeに関与する遺伝子の発現の変化を見ている。 virginiamycin生合成のvirginiamycin 生産の初期過程で働くnegative regulatorだと推定している。 barB欠損株は、細胞分化とvirginiae butanolide生合成どちらにも関与しない。 また、barB欠損株においてvirginiamycin M1とvirginiamycin Sの生産はvirginiae butanolide生産後に行われ、WTよりも2-3h早かったことから、virginiae butanolideがBarAのrepressor機能を不活性化した後に、BarBはvirginiamycin生産の経時的な遅延に関与すると示唆。 RT-PCRの解析結果から、barBの転写はbarAにより抑制され、barBは上流のbarZ, vmsR, orf5の転写をdirectly or indirectlyにnegative制御すると考察。
- varS (Virg_00360, AB019519 105024-106580, +): virginiamycin S resistance transporter. virginiamycin S; 4.3 transport
  note: virginiamycin S resistance gene
  PMID 10322037: Identification and in vivo functional analysis of a virginiamycin S resistance gene (varS) from Streptomyces virginiae. (J Bacteriol. , 1999) Curator's comment: varS機能解析の報告 VarS: virginiamycin S-specific transport protein varSは3つの異なる方法(monocistronic, bicistronic barB-varS, bicistronic varS-varR)で転写され、barB,varSはBarA-VB systemの転写制御下にあることが示された。 宿主にS.lividansを用いた異種発現でvirginiamycin S-specific resistanceを示した。 virginiamycin Sの排出に関与すると予測。 Related Reference ACC O52557 NITE Rifam_00370 PmId PMID 17351715: RifP; a membrane protein involved in rifamycin export in Amycolatopsis mediterranei. (Biotechnol Lett. , 2007) Curator's comment: Amycolatopsis mediterranei_rifP RifP [PMID: 17351715] abstract rifP geneの発現停止株では細胞外のrifamycin Bが70%減少し、RifPに期待される53kDaタンパクも膜分画にみられない。 2D構造解析から、Drug:H+ antiporter familyに属することが示された。
- varR (Virg_00370, AB046994 106735-107478, +): TetR family transcriptional regulator. virginiamycin S; 4.1 transcriptional regulator
  PMID 11222601: Identification of the varR gene as a transcriptional regulator of virginiamycin S resistance in Streptomyces virginiae. (J Bacteriol. , 2001) Curator's comment: varR機能解析の報告 VarR: transcriptional protein(TetR-type repressor) 大腸菌にて発現させたリコンビナント酵素との比較により機能解析している。 varRは virginiamycin S生産が開始するまでvarSのプロモーター領域に結合することによりvarS-varR operonの転写を抑制し、virginiamycin S生産が開始されるとvarSのプロモーター領域からvarRの解離が起こり抑制が軽減されると推測した。 varRの転写はvarSとcotranscribedに行われ(varS-varR operon)、Virginiamycin Sはこのbicistronic transcriptionのinducerとして働く。 Related Reference ACC Q9F0Y2 PmId PMID 11050092: A transcriptional regulator of a pristinamycin resistance gene in Streptomyces coelicolor. (J Biol Chem. , 2001) Curator's comment: Streptomyces coelicolor Pip pristinamycin-induced transcriptional regulator. 精製し、promoterとのaffinity等確認している。
- visA (Virg_00380, AB072568 109634-108375, -): L-lysine C-2 aminotransferase. virginiamycin S 3-hydroxypicolinic acid; 2.2 modification addition of starter unit; EC 2.6.1.-
  note: VisA
  PMID 11943483: Characterization of virginiamycin S biosynthetic genes from Streptomyces virginiae. (Gene. , 2002) PMID 12169606: Identification by heterologous expression and gene disruption of VisA as L-lysine 2-aminotransferase essential for virginiamycin S biosynthesis in Streptomyces virginiae. (J Bacteriol. , 2002) Curator's comment: [PMID:11943483] virginiamycin S(VS) biosynthetic genesの報告。 シーケンス解析、RNAの発現解析、転写開始点の決定を行っている。 pyridoxal-phosphate binding site: Lys-190 [PMID:12169606] VisAの機能解析報告。 精製したrVisAは best amino acceptorとして2-oxohexanoateと一緒に、明らかにL-lysine 2-aminotransferase activityを示した。 VisAはL-lysineをdelta1-piperidine 2-carboxylic acidへ触媒する。 欠損株の作製により、VisAは一次代謝や形態形成には関係せず、VS生合成に必須であることが示された。 また、VS生合成のスターター分子である3-hydroxypicolinic acid (3-HPA)を外部添加すると、機能が回復することからvisAがVS biosynthetic pathwayの最初の分子でL-lysineから3-HPAを供給している。
- visB (Virg_00390, AB072568 111286-109631, -): non-ribosomal peptide synthetase adenylation domain protein. virginiamycin S 3-hydroxypicolinic acid; 1.2 NRPS
  note: VisB
  modules and substrates: S0
  domain order (lower case is inactive): A
  PMID 11943483: Characterization of virginiamycin S biosynthetic genes from Streptomyces virginiae. (Gene. , 2002) Curator's comment: virginiamycin S biosynthetic genesの報告。 visB: 3-hydroxypicolinic acid:AMP ligase シーケンス解析、RNAの発現解析、転写開始点の決定を行っている。VisBは相同性から機能を同定しているのみ。 visAとvisBはoperonを形成しており、Virginiamycin Sの3-hydroxypicolinic acid moietyの供給に関与すると示唆。 Related Reference ACC Q8GA86 PmId PMID 11112781: The dhb operon of Bacillus subtilis encodes the biosynthetic template for the catecholic siderophore 2,3-dihydroxybenzoate-glycine-threonine trimeric ester bacillibactin. (J Biol Chem. , 2001) PMID 12221282: Crystal structure of DhbE, an archetype for aryl acid activating domains of modular nonribosomal peptide synthetases. (Proc Natl Acad Sci U S A. , 2002) Curator's comment: Bacillus subtilis(ATCC 21332) DHB-AMP-ligase DhbE_dhbE --- [PMID: 11112781](2001) 鉄欠乏に応答して細胞外の鉄を獲得するために産生されるcatecholic siderophore bacillibactinの生合成についての報告。 異種性発現、精製して得たrecombinant protein DhbEの基質特異性がATP-PPi exchange reactionで確認され、2,3-dihydroxybenzoate(DHB)とsalicylateに高く特異的であることがわかった。 --- [PMID: 12221282](2002) bacillibactinはdhbオペロンでコードされるNRPSによって合成される。そのうちのstand-alone adenylation (A) domain DhbEの結晶構造解析している。 DhbEはbacillibactin合成で最初のステップであるaryl acid 2,3-dihydroxybenzoate (DHB)の活性化を担う。 この構造解析結果とAA配列alignmentsから基質特異性について考察している。
- visC (Virg_00400, AB072568 111523-112410, +): putative lysine cyclodeaminase. virginiamycin S L-pipecolate; 2.1 modification addition of extender units
  note: VisC
  PMID 11943483: Characterization of virginiamycin S biosynthetic genes from Streptomyces virginiae. (Gene. , 2002) Curator's comment: virginiamycin S biosynthetic genesの報告。 visC: lysine cyclodeaminase シーケンス解析、RNAの発現解析、転写開始点の決定を行っている。VisBは相同性から機能を同定しているのみ。 VisAは3-hydroxypicolinic acidの供給に関与し、VisCはpipecolic acidの供給に関与していると示唆。 Related Reference ACC Q54304 NITE Rapam_00190 PmId PMID 9473033: Mutational biosynthesis of novel rapamycins by a strain of Streptomyces hygroscopicus NRRL 5491 disrupted in rapL, encoding a putative lysine cyclodeaminase. (J Bacteriol. , 1998) PMID 16536560: Biosynthesis of pipecolic acid by RapL, a lysine cyclodeaminase encoded in the rapamycin gene cluster. (J Am Chem Soc. , 2006) Curator's comment: Q54304_STRHY Streptomyces hygroscopicus Lysine cyclodeaminase_rapL [PMID: 9473033] rapLのmutant作成。L-pipecolateを加えた培地で育ったものはrapamycin産生量が回復。 -- [PMID: 16536560] RapLをE.coliで過剰発現、精製、isotopically labeled substratesを使ってcyclodeaminase反応の機構的詳細(alpha-amineの減少、alpha-carbonにおけるH原子の保持)を確かめている。
- visD (Virg_00410, AB072568 112758-113966, +): putative cytochrome P450. virginiamycin S; 3.3 modification reduction

PKS Type: Virginiamycin M: PKS-NRPS hybrid, Virginiamycin M: Trans-AT, Virginiamycin S: NRPS
Starter Unit: Virginiamycin M: isobutyryl-CoA, Virginiamycin S: 3-hydroxypicolinic acid
Chain Length: Virginiamycin M: 7
Sugar Unit: none
Classification: Streptogramin
Activity: Antibacterial
Composition: Virginiamycin M: C28H35N3O7, Virginiamycin S: C43H49N7O10, Virginiamycin

References
Butyrolactone autoregulator receptor protein (BarA) as a transcriptional regulator in Streptomyces virginiae. Kinoshita H, Ipposhi H, Okamoto S, Nakano H, Nihira T, Yamada Y. J Bacteriol. 179 (1997) 6986-93, PMID 9371444
Identification and in vivo functional analysis of a virginiamycin S resistance gene (varS) from Streptomyces virginiae. Lee CK, Kamitani Y, Nihira T, Yamada Y. J Bacteriol. 181 (1999) 3293-7, PMID 10322037
Identification of an AfsA homologue (BarX) from Streptomyces virginiae as a pleiotropic regulator controlling autoregulator biosynthesis, virginiamycin biosynthesis and virginiamycin M1 resistance. Kawachi R, Akashi T, Kamitani Y, Sy A, Wangchaisoonthorn U, Nihira T, Yamada Y. Mol Microbiol. 36 (2000) 302-13, PMID 10792718
Identification by gene deletion analysis of a regulator, VmsR, that controls virginiamycin biosynthesis in Streptomyces virginiae. Kawachi R, Wangchaisoonthorn U, Nihira T, Yamada Y. J Bacteriol. 182 (2000) 6259-63, PMID 11029453
Identification of the varR gene as a transcriptional regulator of virginiamycin S resistance in Streptomyces virginiae. Namwat W, Lee CK, Kinoshita H, Yamada Y, Nihira T. J Bacteriol. 183 (2001) 2025-31, PMID 11222601
Characterization of virginiamycin S biosynthetic genes from Streptomyces virginiae. Namwat W, Kamioka Y, Kinoshita H, Yamada Y, Nihira T. Gene. 286 (2002) 283-90, PMID 11943483
Identification by heterologous expression and gene disruption of VisA as L-lysine 2-aminotransferase essential for virginiamycin S biosynthesis in Streptomyces virginiae. Namwat W, Kinoshita H, Nihira T. J Bacteriol. 184 (2002) 4811-8, PMID 12169606
barS1, a gene for biosynthesis of a gamma-butyrolactone autoregulator, a microbial signaling molecule eliciting antibiotic production in Streptomyces species. Shikura N, Yamamura J, Nihira T. J Bacteriol. 184 (2002) 5151-7, PMID 12193632
Identification by gene deletion analysis of barB as a negative regulator controlling an early process of virginiamycin biosynthesis in Streptomyces virginiae. Matsuno K, Yamada Y, Lee CK, Nihira T. Arch Microbiol. 181 (2004) 52-9, PMID 14647980
Characterization of biosynthetic gene cluster for the production of virginiamycin M, a streptogramin type A antibiotic, in Streptomyces virginiae. Pulsawat N, Kitani S, Nihira T. Gene. 393 (2007) 31-42, PMID 17350183
Identification of the bkdAB gene cluster, a plausible source of the starter-unit for virginiamycin M production in Streptomyces virginiae. Pulsawat N, Kitani S, Kinoshita H, Lee CK, Nihira T. Arch Microbiol. 187 (2007) 459-66, PMID 17375285
Identification by gene deletion analysis of barS2, a gene involved in the biosynthesis of gamma-butyrolactone autoregulator in Streptomyces virginiae. Lee YJ, Kitani S, Kinoshita H, Nihira T. Arch Microbiol. 189 (2008) 367-74, PMID 18034227
Hierarchical control of virginiamycin production in Streptomyces virginiae by three pathway-specific regulators: VmsS, VmsT and VmsR. Pulsawat N, Kitani S, Fukushima E, Nihira T. Microbiology. 155 (2009) 1250-9, PMID 19332826
Null mutation analysis of an afsA-family gene, barX, that is involved in biosynthesis of the {gamma}-butyrolactone autoregulator in Streptomyces virginiae. Lee YJ, Kitani S, Nihira T. Microbiology. 156 (2010) 206-10, PMID 19778967
Crystallization and preliminary crystallographic studies of the butyrolactone autoregulator receptor protein (BarA) from Streptomyces virginiae. Yoon YH, Kawai F, Sugiyama K, Park SY, Nihira T, Choi SU, Hwang YI. Acta Crystallogr Sect F Struct Biol Cryst Commun. 66 (2010) 662-4, PMID 20516594
VisG is essential for biosynthesis of virginiamycin S, a streptogramin type B antibiotic, as a provider of the nonproteinogenic amino acid phenylglycine. Ningsih F, Kitani S, Fukushima E, Nihira T. Microbiology. 157 (2011) 3213-20, PMID 21816878
Characterization of Intersubunit Communication in the Virginiamycin trans-Acyl Transferase Polyketide Synthase. Dorival J, Annaval T, Risser F, Collin S, Roblin P, Jacob C, Gruez A, Chagot B, Weissman KJ. J Am Chem Soc. 138 (2016) 4155-67, PMID 26982529